An enzyme

## Reaction
- cyclohexanol + NAD+ = cyclohexanone + NADH + H+

## Reactions in KEGG
- Cyclohexanone + NADH + H+ <=> Cyclohexanol + NAD+ (R02229)

## Substrates
- cyclohexanol; NAD+

## Products
- cyclohexanone; NADH; H+

## Pathways
- Caprolactam degradation (map00930)
- Microbial metabolism in diverse environments (map01120)

The enzyme described above: cyclohexanol dehydrogenase
EC 1.1.1.245
Class: Oxidoreductases > Acting on the CH-OH group of donors > With NAD+ or NADP+ as acceptor
Systematic name: cyclohexanol:NAD+ oxidoreductase

## Comment
- Also oxidizes some other alicyclic alcohols and diols.

## Orthologs
- cyclohexanol dehydrogenase (chnA, K19960)

## History
- EC 1.1.1.245 created 1992

## References
- Dangel W et al. Enzyme reactions involved in anaerobic cyclohexanol metabolism by a denitrifying  Pseudomonas species. Arch Microbiol 152:271-9 (1989) PMID:2505723
- Donoghue NA and Trudgill PW. The metabolism of cyclohexanol by Acinetobacter NCIB 9871. Eur J Biochem 60:1-7 (1975) PMID:1261
- Trower MK et al. Isolation and Characterization of a Cyclohexane-Metabolizing Xanthobacter sp. Appl Environ Microbiol 49:1282-1289 (1985) PMID:16346796
